MNXR170354: (R)-4,5-dihydro-2-(6-hydroxy-1,3-benzothiazol-2-yl)thiazole-4-carboxylate:CoA ligase (AMP-forming)

Reaction: diphosphate (MNXM11) + AMP (MNXM728294) + L-firefly luciferyl-CoA (MNXM745493) = ATP (MNXM3) + CoA (MNXM727276) + firefly L-luciferin (MNXM745494)
Mass and charge balanced.
EC numbers: 6.2.1.52 (L-firefly luciferin--CoA ligase)

The same reaction in each source database:
- KEGG R11926 ((R)-4,5-dihydro-2-(6-hydroxy-1,3-benzothiazol-2-yl)thiazole-4-carboxylate:CoA ligase (AMP-forming)): ATP + L-Firefly luciferin + CoA <=> AMP + Diphosphate + L-Firefly luciferyl-CoA
- MetaCyc RXN-18849: L-firefly luciferin + coenzyme A + ATP => L-firefly luciferyl-CoA + AMP + diphosphate
- Rhea 54748: firefly L-luciferin + ATP + CoA = L-firefly luciferyl-CoA + AMP + diphosphate
- ModelSEED rxn43874: ATP + CoA + (4R)-2-(6-hydroxy-1,3-benzothiazol-2-yl)-4,5-dihydro-1,3-thiazole-4-carboxylate = PPi + AMP + H+ + L-firefly luciferyl-CoA
